Pathway figure: Vitamin K2 Modulates Mitochondrial Dysfunction Induced by 6-Hydroxydopamine in SH-SY5Y Cells via Mitochondrial Quality-Control Loop
Paper: Vitamin K2 Modulates Mitochondrial Dysfunction Induced by 6-Hydroxydopamine in SH-SY5Y Cells via Mitochondrial Quality-Control Loop. Hengfang Tang, et al. Nutrients. 2022 Apr;14(7):1504. PMC9003256, F8
Text mining of the figure suggests these Homo sapiens genes: BAX, CHIA, MFN1, MFN2, TFAM, NHS
Text mining of the figure suggests these Mus musculus genes: Ym, Bax, Mfn1, Mfn2, Tfam, Nhs, Bc1

Caption: Schematic illustration of the protective role of vitamin K2 in 6-OHDA-induced cytotoxicity in SH-SY5Y cells. The 6-OHDA triggered ROS, causing oxidative stress in SH-SY5Y cells, which leads to mitochondrial depolarization (mitochondrial membrane potential reduction) and induction of mitochondria-mediated apoptosis, resulting in neuronal cell death. However, post-treatment with vitamin K2 maintains the balance of mitochondrial fission/fusion through the expression of regulatory proteins MFN1/2 and DRP1; promotes mitophagy by recruiting autophagy molecules p62 and LC3 through the PINK1/Parkin signaling pathway; and promotes mitochondrial biogenesis through the expression of regulatory proteins PGC-1α, NRF1, and TFAM. Thus, the normal operation of the mitochondrial quality-control loop (mitochondrial fusion, fission, autophagy, and biogenesis) is maintained, the intracellular oxidative stress is relieved, the cell membrane potential is restored, and the mitochondrial dysfunction is relieved. Moreover, by upregulating the expression of Bcl-2 protein and downregulating the expression of Bax protein to play the role of the main switch of apoptosis, the cell damage caused by mitochondrial dysfunction is reduced. Note: ROS, reactive oxygen species; 6-OHDA, 6-Hydroxydopamine; Ψm, mitochondrial membrane potential.
